PCSK5: innate immunity interactions
Curated in InnateDB. Organism: Homo sapiens.

- PCSK6 cleaves profilaggrin (protein cleavage; PCSK5 as enzyme, FLG as enzyme). protease assay, fibroblast, kidney, PMID 11380615